benzamide
Cricetulus griseus, Comparative Toxicogenomics Database, MeSH C037689

Benzamide results in increased activity of protein:
- CASP3 (PMID 15450410)

Benzamide results in decreased activity of protein:
- TERT (PMID 11563329)
